# NAEPA
Type: synthetic organic

Targets:
- LPA1 receptor [Lpar1] (agonist, partial agonist; pEC50 6.7; mouse; PMID 18781939)
- LPA2 receptor [Lpar2] (agonist, full agonist; pEC50 7.5; mouse; PMID 18781939)
- LPA3 receptor [Lpar3] (agonist; pEC50 5.3; mouse; PMID 18781939)